EC 5.1.1.3: glutamate racemase (BRENDA) (part 6 of 7)
Reaction: L-glutamate = D-glutamate

Variants (continued):
- D26R/R105A/G194R (site-directed mutagenesis, mutation of the interface affording a soluble and active enzyme); Mycobacterium tuberculosis [Poen 2016]
- D36N (3.4fold decrease of turnover number for L-glutamate compared to wild-type enzyme, 106fold increase in Km-value for L-glutamate compared to wild-type enzyme. 3.1fold decrease of turnover number for D-glutamate compared to wild-type enzyme, 158fold increase in Km-value for D-glutamate compared to wild-type enzyme); Limosilactobacillus fermentum [Glavas 2001]
- D7S (turnover number is decreased by 170fold compared to wild-type enzyme in the D to L reaction, it is decreased by about 6fold compared to wild-type enzyme in the L to D reaction); Aquifex pyrophilus [Hwang 1999]
- E147N (turnover number is decreased by 100fold compared to wild-type enzyme in the D to L reaction, it is decreased by about 7fold compared to wild-type enzyme in the L to D reaction); Aquifex pyrophilus [Hwang 1999]
- E151T (Ki: 100 mM (value above 100 for inhibitor: D-glutamate). Turnover number: 0.08/sec (substrate: D-glutamate), 2.26/sec (substrate: L-glutamate). Km: 7.36 mM (substrate: L-glutamate), Km: 0.282 mM (substrate: D-glutamate)); Helicobacter pylori [Lundqvist 2007]
- E152Q (1.8fold decrease of turnover number for L-glutamate compared to wild-type enzyme, 3.1fold increase in Km-value for L-glutamate compared to wild-type enzyme. 3.1fold decrease of turnover number for D-glutamate compared to wild-type enzyme, 13.5fold increase in Km-value for D-glutamate compared to wild-type enzyme); Limosilactobacillus fermentum [Glavas 2001]
- H186N (1533fold decrease of turnover number for L-glutamate compared to wild-type enzyme, 3.4fold increase in Km-value for L-glutamate compared to wild-type enzyme. 731fold decrease of turnover number for D-glutamate compared to wild-type enzyme, 17.3fold increase in Km-value for D-glutamate compared to wild-type enzyme); Limosilactobacillus fermentum [Glavas 2001]
- K106A (production by site-directed mutagenesis, catalytic rate is higher than that of the wild type in D-glutamine to L-glutamine direction, kinetics in the L-glutamine to D-glutamine direction is not as significantly affected with an a 2-3fold increase in the overall catalytic efficiency, disruption of the dimer interface); Bacillus anthracis [Mehboob 2009]
- K106A (the isozyme RacE2 mutant is insensitive to dipicolinic acid); Bacillus anthracis [Whalen 2011]
- K29A (production by site-directed mutagenesis, catalytic rate is higher than that of the wild type in D-glutamine to L-glutamine direction, kinetics in the L-glutamine to D-glutamine direction is not as significantly affected with a 2-3fold increase in the overall catalytic efficiency, disruption of the dimer interface); Bacillus anthracis [Mehboob 2009]
- P99A (production by site-directed mutagenesis, catalytic rate is higher than that of the wild type in D-glutamine to L-glutamine direction, kinetics in the L-glutamine to D-glutamine direction is not as significantly affected with a 2-3fold increase in the overall catalytic efficiency, disruption of the dimer interface); Bacillus anthracis [Mehboob 2009]
- Q86A (production by site-directed mutagenesis, catalytic rate is higher than that of the wild type in D-glutamine to L-glutamine direction, kinetics in the L-glutamine to D-glutamine direction is not as significantly affected with an at most 2-3fold increase in the overall catalytic efficiency, disruption of the dimer interface); Bacillus anthracis [Mehboob 2009]
- R214A (production by site-directed mutagenesis, catalytic rate is higher than that of the wild type in D-glutamine to L-glutamine direction, kinetics in the L-glutamine to D-glutamine direction is not as significantly affected with a 2-3fold increase in the overall catalytic efficiency, disruption of the dimer interface); Bacillus anthracis [Mehboob 2009]
- R214A/K106A (production by site-directed mutagenesis, catalytic rate is higher than that of the wild type in D-glutamine to L-glutamine direction, kinetics in the L-glutamine to D-glutamine direction is not as significantly affected with a 2-3fold increase in the overall catalytic efficiency, disruption of the dimer interface); Bacillus anthracis [Mehboob 2009]
- R25A (production by site-directed mutagenesis, catalytic rate is higher than that of the wild type in D-glutamine to L-glutamine direction, kinetics in the L-glutamine to D-glutamine direction is not as significantly affected with a 2-3fold increase in the overall catalytic efficiency, disruption of the dimer interface); Bacillus anthracis [Mehboob 2009]
- S207A (the isozyme RacE2 mutant is insensitive to dipicolinic acid); Bacillus anthracis [Whalen 2011]
- T76A (production by site-directed mutagenesis, strong RacE-glutamate carbanion interaction energy is notably dissipated with the mutant); Bacillus subtilis [Spies 2009]
- V149A (mutant V149A has about a 2fold higher kcat than wild-type RacE2 (67/sec versus 38/sec), and has a Km value for L-glutamate similar to that of RacE2 (4.6 mM versus 3.7 mM), in the reverse reaction, V149A has a higher kcat than RacE2 (4.9/sec versus 1.6/sec, respectively), and its Km value for D-glutamate is the same as that of RacE2 (0.2 mM)); Bacillus anthracis [May 2007]
- V149A (while V149A BsGR exhibits a 3- and 6fold increase in the value of Km for L- and D-glutamate relative to wild-type BsGR, respectively, the values of kcat are slightly increased relative to the wild-type enzyme); Bacillus subtilis [Potrykus 2009]
- Y221A (production by site-directed mutagenesis, catalytic rate is higher than that of the wild type in D-glutamine to L-glutamine direction, kinetics in the L-glutamine to D-glutamine direction is not as significantly affected with an at most 2-3fold increase in the overall catalytic efficiency, disruption of the dimer interface); Bacillus anthracis [Mehboob 2009]

Subunits:
- although RacE1 and RacE2 share significant sequence similarity, these proteins have different quaternary structural properties; Bacillus anthracis [Dodd 2007]
- by gel filtration it is shown that in solution RacE2 may be polydisperse, existing as both monomers and higher-order complexes; Bacillus anthracis [Dodd 2007]
- the active site is located in a surface-exposed cleft that is formed at the interface of domains 1 and 2, subunit interaction analysis; Mycobacterium tuberculosis, Mycolicibacterium smegmatis [Poen 2016]
- dimer; Bacillus subtilis [Puig 2009]
- dimer (2 * 30000, recombinant enzyme, SDS-PAGE); Lactiplantibacillus plantarum [Boehmer 2013]
- dimer (2 * 31000); Escherichia coli [Yoshimura 1993]
- dimer (both enzymes RacE1 and Rac2 are dimers with monomers arranged in a tail-to-tail orientation which is determined by gel filtration); Bacillus anthracis [May 2007]
- dimer (crystal structure analysis, GluR is composed of two domains of alpha/beta protein that are related by pseudo-2fold symmetry and the active site is located at the domain interface); Streptococcus pyogenes [Kim 2007]
- dimer (determined by blue native PAGE, FnGR is a pseudosymmetric enzyme, the presence of glutamate does not significantly alter the position of the monomer-dimer equilibrium of the enzyme); Fusobacterium nucleatum subsp. nucleatum [Potrykus 2009]
- dimer (determined by gel filtration, RacE2 exist as a dimer in solution, but the monomeric enzyme is more active than the dimeric form); Bacillus anthracis [Mehboob 2009]
- dimer (each monomer consists of two alpha/beta fold domains); Aquifex pyrophilus [Hwang 1999]
- homodimer (2 * 28900, about, sequence calcuation and analytical ultracentrifugation); Mycobacterium tuberculosis [Poen 2016]
- homodimer (2 * 29500, about, sequence calcuation and analytical ultracentrifugation); Mycolicibacterium smegmatis [Poen 2016]
- homodimer (2 * 30000, about, SDS-PAGE); Burkholderia cenocepacia [Israyilova 2016]
- homodimer (method: gel filtration. The Helicobacter pylori MurI enzyme also forms a homodimer but with the active sites in close proximity in a face-to-face orientation); Helicobacter pylori [Lundqvist 2007]
- monomer (1 * 29000, SDS-PAGE); Pediococcus pentosaceus, Levilactobacillus brevis [Soda 1991, Choi 1991, Yagasaki 1995]
- monomer (1 * 29866, calculation from nucleotide sequence); Bacillus subtilis [Ashiuchi 1998]
- monomer (1 * 30000); Bacillus subtilis [Ashiuchi 1998]
- monomer (1 * 30000, SDS-PAGE); Limosilactobacillus fermentum, Bacillus subtilis [Gallo 1993a, Ashiuchi 1998]
- monomer (1 * 37000, calculated); Bacillus subtilis [Taal 2004]
- monomer (1 * 40000, SDS-PAGE); Pediococcus pentosaceus [Nakajima 1986]
- monomer (determined by gel filtration, BsGR is a monomeric enzyme, which dimerizes in the presence of either 10 mM D- or L-glutamate); Bacillus subtilis [Potrykus 2009]
- monomer (gel filtration); Bacillus anthracis, Staphylococcus aureus, Escherichia coli, Enterococcus faecalis, Enterococcus faecium [Dodd 2007, Lundqvist 2007]
- monomer (mutants R25A and K106A/R214A are completely monomeric at the concentration of 5 mg/ml); Bacillus anthracis [Mehboob 2009]

Molecular weight:
- glutamate racemase shows significant sequence homology with mammalian myoglobins, in particular, in the regions corresponding to the E and F helices; Pediococcus pentosaceus [Choi 1994]
- 20000 Da (gel filtration); Fusobacterium varium [Ramezani 2011]
- 23000 Da (gel filtration); Limosilactobacillus fermentum [Adams 1972, Diven 1969]
- 28800 Da (MALDI-TOF analysis); Mycobacterium tuberculosis [Sengupta 2006]
- 29000 Da (1 * 29000, SDS-PAGE); Levilactobacillus brevis [Yagasaki 1995]
- 29000 Da (calculated from amino acid sequence); Fusobacterium varium [Ramezani 2011]
- 29000 Da (gel filtration); Pediococcus pentosaceus [Soda 1991, Choi 1991]
- 29000 Da (method not indicated); Streptococcus pyogenes [Kim 2007]
- 29140 Da (calculation from nucleotide sequence); Pediococcus pentosaceus [Choi 1991, Choi 1994]
- 29430 Da (calculation from nucleotide sequence); Levilactobacillus brevis [Yagasaki 1995]
- 29866 Da (1 * 29866, calculation from nucleotide sequence); Bacillus subtilis [Ashiuchi 1998]
- 30000 Da; Bacillus subtilis [Ashiuchi 1998]
- 30000 Da (2 * 30000, recombinant enzyme, SDS-PAGE); Lactiplantibacillus plantarum [Boehmer 2013]
- 30000 Da (gel filtration); Limosilactobacillus fermentum, Bacillus subtilis [Gallo 1993a, Ashiuchi 1998]
- 31000 Da (2 * 31000); Escherichia coli [Yoshimura 1993]
- 31000 Da (recombinant detagged monomeric enzyme, gel filtration); Burkholderia cenocepacia [Israyilova 2016]
- 32050 Da (calculated His-tagged FnGR); Fusobacterium nucleatum subsp. nucleatum [Potrykus 2009]
- 32130 Da (calculated His-BsGR V149A); Bacillus subtilis [Potrykus 2009]
- 32160 Da (calculated His-tagged BsGR); Bacillus subtilis [Potrykus 2009]
- 32320 Da (predicted cDNA); Bacillus anthracis [Dodd 2007]
- 32530 Da (predicted from cDNA); Bacillus anthracis [Dodd 2007]
- 34000 Da (BsGR, determined by gel filtration); Bacillus subtilis [Potrykus 2009]
- 35000 Da (FnGR, determined by SDS-PAGE); Fusobacterium nucleatum subsp. nucleatum [Potrykus 2009]
- 37000 Da (gel filtration); Bacillus subtilis [Taal 2004]
- 40000 Da (HPLC gel filtration); Pediococcus pentosaceus [Nakajima 1986]
- 54200 Da (recombinant enzyme, gel filtration); Mycobacterium tuberculosis [Poen 2016]
- 55800 Da (recombinant enzyme, gel filtration); Lactiplantibacillus plantarum [Boehmer 2013]
- 59500 Da (recombinant enzyme, gel filtration); Mycolicibacterium smegmatis [Poen 2016]
- 70000 Da (recombinant detagged dimeric enzyme, gel filtration); Burkholderia cenocepacia [Israyilova 2016]

pH optimum:
- 7.5; Lactiplantibacillus plantarum [Glaser 1970]
- 7.5 (assay at); Streptococcus pyogenes, Lactiplantibacillus plantarum [Kim 2007, Boehmer 2013]
- 7.6 (assay at); Bacillus subtilis, Mycobacterium tuberculosis [Prosser 2016]
- 8; Pediococcus pentosaceus, Bacillus subtilis, Bacillus anthracis [Soda 1991, Nakajima 1986, Ashiuchi 1998, Whalen 2011]
- 8 (assay at); Mycobacterium tuberculosis, Wolbachia pipientis, Thermotoga maritima [Sengupta 2006, Malapati 2018, Ferla 2017]
- 8 (soluble and immobilized enzyme); Bacillus subtilis [Oikawa 1999]
- 8-9; Burkholderia cenocepacia [Israyilova 2016]
- 8.1 (maximum activity); Bacillus anthracis [Dodd 2007]
- 8.2 (assay at); Bacillus anthracis [May 2007]
- 8.2 (maximum activity); Bacillus anthracis [Dodd 2007]
- 8.5; Levilactobacillus brevis [Yagasaki 1995]
- 8.5 (5 mM Tris-HCl); Bacillus subtilis, Fusobacterium nucleatum subsp. nucleatum [Potrykus 2009]

pH range:
- 2-10 (pH 2.0: about 40% of maximal activity of soluble enzyme, about 60% of maximal activity of immobilized enzyme, pH 10.0: about 80% of maximal activity of immobilized enzyme, about 40% of maximal activity of soluble enzyme); Bacillus subtilis [Oikawa 1999]
- 6-10 (enzyme exhibits a preference for high pH values, showing an optimal activity at pH 8.0-9.0, with about 70% of maximal activity at pH 9.5, and less than 50% activity below pH 7.0); Burkholderia cenocepacia [Israyilova 2016]
- 6.5-8.5 (6.5: 90% of the activity at pH 7.5, routinely assayed at pH 7.5, 8.5: 70% of the activity at pH 7.5); Lactiplantibacillus plantarum [Glaser 1960]
- 7-10 (activity range); Lactiplantibacillus plantarum [Boehmer 2013]
- 7-10 (enzyme shows significant activity in the range pH 7.0-10.0); Bacillus subtilis [Ashiuchi 1998]
- 8-8.5 (FnGR is active over a broad pH range, with the maximum of activity between pH 8.0 and 8.5 for the reaction in the L-D direction); Fusobacterium nucleatum subsp. nucleatum [Potrykus 2009]
- 8.5-9 (FnGR is active over a broad pH range, with the maximum of activity between pH 8.0 and 8.5 for the reaction in the D-L direction); Fusobacterium nucleatum subsp. nucleatum [Potrykus 2009]

Temperature optimum:
- 25 °C (assay at); Bacillus anthracis [Dodd 2007, May 2007]
- 30 °C (assay at); Streptococcus pyogenes [Kim 2007]
- 37 °C; Levilactobacillus brevis, Bacillus subtilis [Yagasaki 1995, Ashiuchi 1998]
- 37 °C (assay at); Mycobacterium tuberculosis, Bacillus subtilis, Wolbachia pipientis [Sengupta 2006, Prosser 2016, Malapati 2018, Ferla 2017]
- 40 °C; Pediococcus pentosaceus [Nakajima 1986]
- 40 °C (soluble and immobilized enzyme); Bacillus subtilis [Oikawa 1999]
- 40-50 °C; Burkholderia cenocepacia [Israyilova 2016]
- 50 °C; Lactiplantibacillus plantarum [Boehmer 2013]
- 70 °C; Thermotoga maritima [Ferla 2017]

Temperature range:
- 20-50 °C (activity range, optimum at 50°C, inactive at 55°C); Lactiplantibacillus plantarum [Boehmer 2013]
- 20-70 °C (20°C: about 65% of maximal activity, 70°C: about 30% of maximal activity, soluble enzyme); Bacillus subtilis [Oikawa 1999]
- 20-70 °C (more than 80% of maximal activity is observed between 20°C and 70°C, immobilized enzyme); Bacillus subtilis [Oikawa 1999]
- 35-90 °C (activity range, profile overview); Thermotoga maritima [Ferla 2017]
- 37-50 °C (maximal activity at 40-50°C, 80% activity at 37°C); Burkholderia cenocepacia [Israyilova 2016]

pH stability:
- 6-9.5 (purified recombinant enzyme, 37°C, full activity is almost preserved at pH values pH 7.0-8.5, whereas the stability dramatically decreases at pH values below pH 6.0 or up to pH 9.5, with less than 40% of the initial activity remaining); Burkholderia cenocepacia [Israyilova 2016]
- 6.5-8.5 (25°C, 15 min, stable); Pediococcus pentosaceus [Choi 1991]
- 7-10 (97% activity remaining after 22 h at pH 7.0-8.0, half-life, by extrapolation of the data, is 287 h at pH 7.0, 154 h at pH 8.0, 25 h at pH 9.0, and 6 h at pH 10.0); Lactiplantibacillus plantarum [Boehmer 2013]

Thermal stability:
- 37 °C (fully stable up to); Bacillus subtilis [Ashiuchi 1998]
- 40 °C (purified recombinant enzyme, pH 8.0, moderately stable preserving more than 80% of initial activity after 2 h at up to 40°C, but rapidly loses all activity at higher temperatures); Burkholderia cenocepacia [Israyilova 2016]
- 49 °C (Tm value (midpoint of thermal unfolding) of the wild type enzyme); Bacillus anthracis [Mehboob 2009]
- 50 °C (pH 8.0, 0.1 M Tris-HCl buffer containing 10% glycerol, retains 90% of its activity after 10 min); Bacillus subtilis [Ashiuchi 1998]
- 51 °C (Tm value (midpoint of thermal unfolding) of the R25A mutant); Bacillus anthracis [Mehboob 2009]
- 60 °C (pH 7, 60 min, about 25% loss of activity of soluble and immobilized enzyme); Bacillus subtilis [Oikawa 1999]
- 80 °C (pH 7, 60 min, about 20% loss of activity of immobilized enzyme, about 70% loss of activity of soluble enzyme); Bacillus subtilis [Oikawa 1999]
- 90 °C (pH 7, 60 min, 50% loss of activity of immobilized enzyme, about 75% loss of activity of soluble enzyme); Bacillus subtilis [Oikawa 1999]

Stability:
- irreversible inactivation upon storage in the absence of 10% glycerol, 1 mM DL-Glu, and 0.1% 2-mercaptoethanol; Pediococcus pentosaceus [Soda 1991]
- irreversible loss of activity on storage at DL-Glu and a reducing thiol such as 2-mercaptoethanol. Inactivation may be due to air oxidation of a free thiol residue; Pediococcus pentosaceus [Nakajima 1986]
- repeated thawing and melting of the enzyme causes inactivation; Pediococcus pentosaceus [Choi 1991]
- stabilized by immobilization to Chitopearl 2505 or Chitopearl 2605. The enzyme remains active at 4°C for 30 days, remaining activity is 32%; Bacillus subtilis [Oikawa 1999]
- stabilized by presence of reduced thiols. After 3 h at 30°C, samples of the enzyme containing either dithiothreitol or Glu or both show about 80% retention of the original activity, whereas samples that lack both dithiothreitol and Glu retain less than 40% of the starting activity; Limosilactobacillus fermentum [Gallo 1993a]
- stabilized in presence of mercaptoethanol and other sulfhydryl containing compounds; Limosilactobacillus fermentum [Diven 1969]

Storage:
- -20°C, 50 mM Tris-HCl, pH 7.5, 1 mM DL-GLu, 10% glycerol, 0.1% 2-mercaptoethanol, 0.1 mM phenylmethanesulfonyl fluoride, stable for several months; Pediococcus pentosaceus [Choi 1991]
- enzyme can be kept frozen at all stages of the purification for several weeks without loss of activity; Lactiplantibacillus plantarum [Glaser 1960, Glaser 1970]
- no loss of activity is noted after the enzyme is stored at 80°C for more than 8 months, at least 80% of enzyme activity is retained after incubation for 8 h at 4°C; Fusobacterium nucleatum subsp. nucleatum [Potrykus 2009]

Crystal structure:
- crystal structure analysis, overview; Helicobacter pylori [Mixcoha 2012]
- crystal structures of MurI of Helicobacter pylori, Escherichia coli, Staphylococcus aureus, Enterococcus faecalis and Enterococcus faecium are analysed under similar, physiologically relevant conditons. MurI of Staphylococcus aureus, Enterococcus faecalis and Enterococcus faecium all form homodimeric structures. In all these structures, monomers oligomerize in a tail-to-tail orientation with active sites opposed and fully exposed to solvent; Staphylococcus aureus, Enterococcus faecalis, Enterococcus faecium [Lundqvist 2007]
- crystal structures of MurI of Helicobacter pylori, Escherichia coli, Staphylococcus aureus, Enterococcus faecalis and Enterococcus faecium are analysed under similar, physiologically relevant conditons. The Escherichia coli MurI co-crystallizes as a monomer with both L-glutamate and its activator UDP-MurNAc-Ala. The activator binds in the hinge region on the side opposite to the catalytically active site through contacts between the uracil ring system and domain B and through specific salt bridge interactions with R104 in domain A and the alanyl moiety of the activator, consistent with the strict requirement of the alanine and uracil moieties for activation; Escherichia coli [Lundqvist 2007]
- crystallization is carried out by the sitting-drop,vapor-diffusion method, crystal structures of GluR from Streptococcus pyogenes in both inhibitor-free and inhibitor-bound forms. The inhibitor-free GluR crystallizes in two different forms, which diffracts to 2.25 A and 2.5 A resolution, while the inhibitor-bound crystal diffracted to 2.5 A resolution.; Streptococcus pyogenes [Kim 2007]
- crystallization trials are performed by the hanging-drop, vapor-diffusion method, X-ray structure analysis shows that RacE1 and RacE2 are both dimers with monomers arranged in a tail-to-tail orientation, RCSB Protein Data Bank: 2GZM; Bacillus anthracis [May 2007]
- crystallization trials are performed by the hanging-drop, vapor-diffusion method. X-ray structure analysis shows that RacE1 and RacE2 are both dimers with monomers arranged in a tail-to-tail orientation, RCSB Protein Data Bank: 2DWU; Bacillus anthracis [May 2007]
- hanging drop vapor diffusion method, crystal structure of apo-enzyme and enzyme complexed with a substrate analog, D-glutamine, by multiwavelength anomalous dispersion method using a thimerosal-bound MurI crystal, determined at 2.3 A resolution; Aquifex pyrophilus [Hwang 1999]
- in complex with 9-benzyl purine inhibitors; Enterococcus faecalis, Enterococcus faecium [Geng 2008]
- in complex with D-glutamate; Bacillus subtilis [Ruzheinikov 2005]
- in complex with pyridodiazepine amine inhibitors; Helicobacter pylori [Geng 2009]
- purified recombinant enzyme complexed with D-glutamate, hanging drop vapour diffusion method, mixing of 0.002 ml of 8 mg/ml protein in 20 mM Tris HCl, pH 8.0, and 1 mM D-glutamate, with 0.002 ml of 18% PEG3350, 0.2 M NaI, 4°C, 4 days, X-ray diffraction structure determination and analysis at 1.76 A resolution; Mycolicibacterium smegmatis [Poen 2016]
- purified recombinant enzyme complexed with D-glutamate, microbatch-underoil method, mixing of 0.002 ml of 5 mg/ml protein in 20 mM Tris HCl, pH 8.0, and 1 mM D-glutamate, with 0.001 ml of crystallizing solution containing 0.1 M HEPES, pH 7.5, and 20% PEG 10000, 18°C, 14 days, X-ray diffraction structure determination and analysis at 2.30 A resolution; Mycobacterium tuberculosis [Poen 2016]
- recombinant enzyme; Limosilactobacillus fermentum [Lee 2005]
- the different kinetic profiles of MurI enzymes across the species suggest fundamental structural differences and therefore, crystal structures of MurI of Helicobacter pylori, Escherichia coli, Staphylococcus aureus, Enterococcus faecalis and Enterococcus faecium are analysed under similar, physiologically relevant conditons. The Helicobacter pylori MurI enzyme also forms a homodimer but with the active sites in close proximity in a face-to-face orientation; Helicobacter pylori [Lundqvist 2007]

Cloning:
- cloned in Escherichia coli; Bacillus anthracis [Dodd 2007]
- cloned in Escherichia coli as a fusion protein with a 6x His tag at the N-terminus; Streptococcus pyogenes [Kim 2007]
- cloned in Escherichia coli as a fusion protein with a 6xHis tag at the N-terminus; Bacillus anthracis [May 2007]
- construction of a glutamate racemase-overexpressing strain by transformation, recombinant strains Hp80.1 and Hp80.2 are constructed in the wild-type background of strain ARHp80; Helicobacter pylori [De Jonge 2009]
- Escherichia coli strains DH5a and BL26(DE3) are used for cloning and overexpression of mycobacterial MurI, respectively; Mycobacterium tuberculosis [Sengupta 2006]
- expressed in Escherichia coli; Bacillus licheniformis [Jiang 2011]
- expressed in Escherichia coli BL21(DE3) cells; Bacillus anthracis [Whalen 2011]
- expression in Escherichia coli; Pediococcus pentosaceus, Levilactobacillus brevis, Limosilactobacillus fermentum, Bacillus pumilus, Bacillus subtilis [Soda 1991, Nakajima 1986, Ashiuchi 1993, Choi 1991, Yagasaki 1995, Gallo 1993a, Liu 1997, Taal 2004]
- full-length MurI proteins are prepared by expression either as native (Helicobacter pylori, Escherichia coli) or N-terminal 6xHis-tagged (Staphylococcus aureus, Enterococcus faecalis, Enterococcus faecium) recombinant proteins in Escherichia coli strains co-expressing the chaperone proteins GroEL/GroES27 and purified by standard chromatographic methods; Staphylococcus aureus, Escherichia coli, Enterococcus faecalis, Enterococcus faecium, Helicobacter pylori [Lundqvist 2007]
- gene dapF, sequence comparisons and phylogenetic analysis, Chlamydia trachomatis dapF restores growth in an Escherichia coli D-glutamate auxotroph strain WM335 laos lacking endogenaous gene dapF, expression under the control of an arabinose-inducible promoter, the recombinant enzyme is capable of both DAP epimerase and D-glut racemase activities, DapFCT is also capable of racemizing D-Glu to L-Glu; Chlamydia trachomatis [Liechti 2018]
- gene metC, phylogenetic analysis, the recombinant His6-tagged enzyme TmCBL is overexpressed in a metC-deficient DELTAmetC Escherichia coli mutant strain and can complement it. The enzyme rescues the alanine racemase knockout, Escherichia coli strain MB2795 (DELTAalrDELTAdadX), as quickly as expressing Escherichia coli ALR itself. Recombinant production of His6-tagged enzyme in a soluble form; Thermotoga maritima [Ferla 2017]
- gene metC, phylogenetic analysis, the recombinant His6-tagged enzyme wMelCBL is overexpressed in a metC-deficient DELTAmetC Escherichia coli mutant strain and can complement it. The enzyme rescues the alanine racemase knockout, Escherichia coli strain MB2795 (DELTAalrDELTAdadX), as quickly as expressing Escherichia coli ALR itself. Recombinant production of His6-tagged enzyme in a soluble form; Wolbachia pipientis [Ferla 2017]
- gene murI from strain NC-8, DNA and amino acid sequence determination and analysis, expression in Escherichia coli strain BL21(DE3)/pET20b-murI; Lactiplantibacillus plantarum [Boehmer 2013]
- gene murI or Rv1338, DNA and amino acid sequence determination and analysis, sequence comparisons; Mycobacterium tuberculosis [Morayya 2015]
- gene murI, quantitative real-time quantitative PCR expression analysis; Streptococcus mutans serotype c [Zhang 2016]
- gene murI, recombinant expression of His-tagged enzyme in Escherichia coli strain BL21(DE3); Mycobacterium tuberculosis [Malapati 2018]
- gene murI, recombinant expression of N-terminally His-tagged wild-type and mutant enzymes in Escherichia coli strain BL21(DE3); Mycolicibacterium smegmatis [Poen 2016]
- gene murI, recombinant expression of N-terminally His-tagged wild-type and mutant enzymes in Escherichia coli strain BL21(DE3) pLysS; Mycobacterium tuberculosis [Poen 2016]
- gene murI, recombinant His-tagged enzyme in Escherichia coli strain BL21(DE3); Bacillus subtilis, Mycobacterium tuberculosis [Prosser 2016]
- gene murI, the murI gene lies in an operon and overlaps MSMEG_4904 at its 5' end by 4 bp. It is closely followed by MSMEG_4902 at its 3' end; Mycolicibacterium smegmatis [Li 2014]
- identification of two insertions in gene racE1, suggesting that its glutamate racemase product is not essential for Bacillus anthracis growth; Bacillus anthracis [Oh 2015]
- overexpression in BL21(DE3) Escherichia coli as fusion protein bearing an N-terminal hexahistidine tag; Bacillus subtilis, Fusobacterium nucleatum subsp. nucleatum [Potrykus 2009]
- overexpression in Escherichia coli JM109; Bacillus subtilis [Ashiuchi 1998]
- overexpression in homologous expression system; Mycolicibacterium smegmatis [Sengupta 2008a]
- recombinant expression of His-tagged enzyme in Escherichia coli strain BL21(DE3); Burkholderia cenocepacia [Israyilova 2016]

References:
[Adams 1972] Adams, E. Amino acid racemases and epimerases (1972), The Enzymes, 3rd Ed. (Boyer, P. D. , ed. ), 6, 479-507.
[Soda 1991] Soda, K. PLP-dependent and independent amino acid racemase (1991), Enzymes Depend. Pyridoxal Phosphate Other Carbonyl Comp. Cofactors (Proc. Int. Symp. Vitam. B6 Carbonyl Catal. , Meeting Date 1990, Fukui T. , ed. ) Pergamon, Oxford, 8, 29-34.
[Glaser 1960] Glaser, L. Glutamic acid racemase from Lactobacillus arabinosus (1960), J. Biol. Chem., 235, 2095-2098.
[Diven 1969] Diven, W.F. Studies on amino acid racemase. II. Purification and properties of the glutamate racemase from Lactobacillus fermenti (1969), Biochim. Biophys. Acta, 191, 702-706.
[Glaser 1970] Glaser, L. Glutamic acid racemase (Lactobacillus plantarum) (1970), Methods Enzymol., 17A, 873-877.
[Nakajima 1986] Nakajima, N.; Tanizawa, K.; Tanaka, H.; Soda, K. Cloning and expression in Escherichia coli of the glutamate racemase gene from Pediococcus pentosaceus (1986), Agric. Biol. Chem., 50, 2823-2830.
[Ashiuchi 1993] Ashiuchi, M.; Yoshimura, T.; Esaki, N.; Ueno, H.; Soda, K. Inactivation of glutamate racemase of Pediococcus pentosaceus with L-serine O-sulfate (1993), Biotechnol. Biochem., 57, 1978-1979.
[Choi 1991] Choi, S.Y.; Esaki, N.; Yoshimura, T.; Soda, K. Overproduction of glutamate racemase of Pediococcus pentosaceus in Escherchia coli clone cells and its purification (1991), Protein Expr. Purif., 2, 90-93.
[Yagasaki 1995] Yagasaki, M.; Iwata, K.; Ishino, S.; Azuma, M.; Ozaki, A. Cloning, purification, and properties of a cofactor-independent glutamate racemase from Lactobacillus brevis ATCC 8287 (1995), Biosci. Biotechnol. Biochem., 59, 610-614.
[Gallo 1993a] Gallo, K.A.; Knowles, J.R. Purification, cloning, and cofactor independence of glutamate racemase from Lactobacillus (1993), Biochemistry, 32, 3981-3990.
[Choi 1994] Choi, S.Y.; Esaki, N.; Ashiuchi, M.; Yoshimura, T.; Soda, K. Bacterial glutamate racemase has high sequence similarity with myoglobins and forms an equimolar inactive complex with hemin (1994), Proc. Natl. Acad. Sci. USA, 91, 10144-10147.
[Ashiuchi 1998] Ashiuchi, M.; Tani, K.; Soda, K.; Misono, H. Properties of glutamate racemase from Bacillus subtilis IFO 3336 producing poly-gamma-glutamate (1998), J. Biochem., 123, 1156-1163.
[Liu 1997] Liu, L.; Yoshimura, T.; Endo, K.; Esaki, N.; Soda, K. Cloning and expression of the glutamate racemase gene of Bacillus pumilus (1997), J. Biochem., 121, 1155-1161.
[Yoshimura 1993] Yoshimura, T.; Ashiuchi, M.; Esaki, N.; Kobatake, C.; Choi, S.Y.; Soda, K. Expression of glr (murI, dga) gene encoding glutamate racemase in Escherichia coli (1993), J. Biol. Chem., 268, 24242-24246.
[Glavas 2001] Glavas, S.; Tanner, M.E. Active site residues of glutamate racemase (2001), Biochemistry, 40, 6199-6204.
[Oikawa 1999] Oikawa, T.; Watanabe, M.; Makiura, H.; Kusakabe, H.; Yamade, K.; Soda, K. Production of D-glutamate from L-glutamate with glutamate racemase and L-glutamate oxidase (1999), Biosci. Biotechnol. Biochem., 63, 2168-2173.
[Hwang 1999] Hwang, K.Y.; Cho, C.S.; Kim, S.S.; Sung, H.C.; Yu, Y.G.; Cho, Y. Structure and mechanism of glutamate racemase from Aquifex pyrophilus (1999), Nat. Struct. Biol., 6, 422-426.
[Taal 2004] Taal, M.A.; Sedelnikova, S.E.; Ruzheinikov, S.N.; Baker, P.J.; Rice, D.W. Expression, purification and preliminary X-ray analysis of crystals of Bacillus subtilis glutamate racemase (2004), Acta Crystallogr. Sect. D, 60, 2031-2034.
[Lee 2005] Lee, K.S.; Park, S.M.; Hwang, K.Y.; Chi, Y.M. Crystallization and preliminary x-ray crystallographic studies of glutamate racemase from Lactobacillus fermenti (2005), Acta Crystallogr. Sect. F, F61, 199-201.
[Ruzheinikov 2005] Ruzheinikov, S.N.; Taal, M.A.; Sedelnikova, S.E.; Baker, P.J.; Rice, D.W. Substrate-induced conformational changes in Bacillus subtilis glutamate racemase and their implications for drug discovery (2005), Structure, 13, 1707-1713.
[Dodd 2007] Dodd, D.; Reese, J.G.; Louer, C.R.; Ballard, J.D.; Spies, M.A.; Blanke, S.R. Functional comparison of the two Bacillus anthracis glutamate racemases (2007), J. Bacteriol., 189, 5265-5275.
[May 2007] May, M.; Mehboob, S.; Mulhearn, D.C.; Wang, Z.; Yu, H.; Thatcher, G.R.; Santarsiero, B.D.; Johnson, M.E.; Mesecar, A.D. Structural and functional analysis of two glutamate racemase isozymes from Bacillus anthracis and implications for inhibitor design (2007), J. Mol. Biol., 371, 1219-1237.
[Kim 2007] Kim, K.H.; Bong, Y.J.; Park, J.K.; Shin, K.J.; Hwang, K.Y.; Kim, E.E. Structural basis for glutamate racemase inhibition (2007), J. Mol. Biol., 372, 434-443.
[Lundqvist 2007] Lundqvist, T.; Fisher, S.L.; Kern, G.; Folmer, R.H.; Xue, Y.; Newton, D.T.; Keating, T.A.; Alm, R.A.; de Jonge, B.L. Exploitation of structural and regulatory diversity in glutamate racemases (2007), Nature, 447, 817-822.
[Sengupta 2006] Sengupta, S.; Shah, M.; Nagaraja, V. Glutamate racemase from Mycobacterium tuberculosis inhibits DNA gyrase by affecting its DNA-binding (2006), Nucleic Acids Res., 34, 5567-5576.
[Geng 2008] Geng, B.; Breault, G.; Comita-Prevoir, J.; Petrichko, R.; Eyermann, C.; Lundqvist, T.; Doig, P.; Gorseth, E.; Noonan, B. Exploring 9-benzyl purines as inhibitors of glutamate racemase (MurI) in Gram-positive bacteria (2008), Bioorg. Med. Chem. Lett., 18, 4368-4372.
[Geng 2009] Geng, B.; Basarab, G.; Comita-Prevoir, J.; Gowravaram, M.; Hill, P.; Kiely, A.; Loch, J.; Macpherson, L.; Morningstar, M.; Mullen, G.; Osimboni, E.; Satz, A.; Eyermann, C.; Lundqvist, T. Potent and selective inhibitors of Helicobacter pylori glutamate racemase (MurI): Pyridodiazepine amines (2009), Bioorg. Med. Chem. Lett., 19, 930-936.
[Sengupta 2008a] Sengupta, S.; Nagaraja, V. Inhibition of DNA gyrase activity by Mycobacterium smegmatis MurI (2008), FEMS Microbiol. Lett., 279, 40-47.
[De Jonge 2009] De Jonge, B.; Kutschke, A.; Uria-Nickelsen, M.; Kamp, H.; Mills, S. Pyrazolopyrimidinediones are selective agents for Helicobacter pylori that suppress growth through inhibition of glutamate racemase (MurI) (2009), Antimicrob. Agents Chemother., 53, 3331-3336.
[Potrykus 2009] Potrykus, J.; Flemming, J.; Bearne, S. Kinetic characterization and quaternary structure of glutamate racemase from the periodontal anaerobe Fusobacterium nucleatum (2009), Arch. Biochem. Biophys., 491, 16-24.
[Mehboob 2009] Mehboob, S.; Guo, L.; Fu, W.; Mittal, A.; Yau, T.; Truong, K.; Johlfs, M.; Long, F.; Fung, L.; Johnson, M. Glutamate racemase dimerization inhibits dynamic conformational flexibility and reduces catalytic rates (2009), Biochemistry, 48, 7045-7055.
[Puig 2009] Puig, E.; Mixcoha, E.; Garcia-Viloca, M.; González-Lafont, A.; Lluch, J. How the substrate D-glutamate drives the catalytic action of bacillus subtilis glutamate racemase (2009), J. Am. Chem. Soc., 131, 3509-3521.
[Spies 2009] Spies, M.; Reese, J.; Dodd, D.; Pankow, K.; Blanke, S.; Baudry, J. Determinants of catalytic power and ligand binding in glutamate racemase (2009), J. Am. Chem. Soc., 131, 5274-5284.
[Jiang 2011] Jiang, F.; Qi, G.; Ji, Z.; Zhang, S.; Liu, J.; Ma, X.; Chen, S. Expression of glr gene encoding glutamate racemase in Bacillus licheniformis WX-02 and its regulatory effects on synthesis of poly-gamma-glutamic acid (2011), Biotechnol. Lett., 33, 1837-1840.
[Ramezani 2011] Ramezani, M.; Resmer, K.L.; White, R.L. Glutamate racemization and catabolism in Fusobacterium varium (2011), FEBS J., 278, 2540-2551.
[Whalen 2011] Whalen, K.L.; Tussey, K.B.; Blanke, S.R.; Spies, M.A. Nature of allosteric inhibition in glutamate racemase: discovery and characterization of a cryptic inhibitory pocket using atomistic MD simulations and pKa calculations (2011), J. Phys. Chem. B, 115, 3416-3424.
[Mixcoha 2012] Mixcoha, E.; Garcia-Viloca, M.; Lluch, J.M.; Gonzalez-Lafont, A. Theoretical analysis of the catalytic mechanism of Helicobacter pylori glutamate racemase (2012), J. Phys. Chem. B, 116, 12406-12414.
[Boehmer 2013] Boehmer, N.; Dautel, A.; Eisele, T.; Fischer, L. Recombinant expression, purification and characterisation of the native glutamate racemase from Lactobacillus plantarum NC8 (2013), Protein Expr. Purif., 88, 54-60.
[Prosser 2016] Prosser, G.A.; Rodenburg, A.; Khoury, H.; de Chiara, C.; Howell, S.; Snijders, A.P.; de Carvalho, L.P. Glutamate racemase is the primary target of beta-chloro-D-alanine in Mycobacterium tuberculosis (2016), Antimicrob. Agents Chemother., 60, 6091-6099 .
[Poen 2016] Poen, S.; Nakatani, Y.; Opel-Reading, H.K.; Lasse, M.; Dobson, R.C.; Krause, K.L. Exploring the structure of glutamate racemase from Mycobacterium tuberculosis as a template for anti-mycobacterial drug discovery (2016), Biochem. J., 473, 1267-1280 .
[Malapati 2018] Malapati, P.; Krishna, V.S.; Nallangi, R.; Srilakshmi, R.R.; Sriram, D. Identification and development of benzoxazole derivatives as novel bacterial glutamate racemase inhibitors (2018), Eur. J. Med. Chem., 145, 23-34 .
[Morayya 2015] Morayya, S.; Awasthy, D.; Yadav, R.; Ambady, A.; Sharma, U. Revisiting the essentiality of glutamate racemase in Mycobacterium tuberculosis (2015), Gene, 555, 269-276 .
[Li 2014] Li, Y.; Mortuza, R.; Milligan, D.L.; Tran, S.L.; Strych, U.; Cook, G.M.; Krause, K.L. Investigation of the essentiality of glutamate racemase in Mycobacterium smegmatis (2014), J. Bacteriol., 196, 4239-4244 .
[Oh 2015] Oh, S.Y.; Richter, S.G.; Missiakas, D.M.; Schneewind, O. Glutamate racemase mutants of Bacillus anthracis (2015), J. Bacteriol., 197, 1854-1861 .
[Liechti 2018] Liechti, G.; Singh, R.; Rossi, P.; Gray, M.; Adams, N.; Maurelli, A. Chlamydia trachomatis dapF encodes a bifunctional enzyme capable of both D-glutamate racemase and diaminopimelate epimerase activities (2018), mBio, 9, pii: e00204-18 .
[Zhang 2016] Zhang, J.; Liu, J.; Ling, J.; Tong, Z.; Fu, Y.; Liang, M. Inactivation of glutamate racemase (MurI) eliminates virulence in Streptococcus mutans (2016), Microbiol. Res., 186-187, 1-8 .
[Israyilova 2016] Israyilova, A.; Buroni, S.; Forneris, F.; Scoffone, V.C.; Shixaliyev, N.Q.; Riccardi, G.; Chiarelli, L.R. Biochemical characterization of glutamate racemase - a new candidate drug target against Burkholderia cenocepacia infections (2016), PLoS ONE, 11, e0167350 .
[Ferla 2017] Ferla, M.P.; Brewster, J.L.; Hall, K.R.; Evans, G.B.; Patrick, W.M. Primordial-like enzymes from bacteria with reduced genomes (2017), Mol. Microbiol., 105, 508-524 .